Pathway figure: Antinociceptive Responses of MTDZ to Paclitaxel−Induced Peripheral Neuropathy and Acute Nociception in Mice: Behavioral, Pharmacological, and Biochemical Approaches
Paper: The Antinociceptive Responses of MTDZ to Paclitaxel−Induced Peripheral Neuropathy and Acute Nociception in Mice: Behavioral, Pharmacological, and Biochemical Approaches. Ketlyn P. da Motta, et al. Pharmaceuticals (Basel). 2023 Sep;16(9):1217. PMC10534544, F9

Caption: Graphic summary of the main results obtained in the present study of the effects of compound 5−((4 methoxyphenyl)thio)benzo[c][1,2,5] thiodiazole (MTDZ) in acute nociception and neuropathic pain. In paclitaxel (PTX) − induced peripheral neuropathy, MTDZ relieves mechanical and thermal sensitivities by reducing levels of nitrites and nitrates (including nitric oxide radical (NO•) and peroxynitrite (ONOO•)) that are elevated due to PTX administration (left side of image). Furthermore, MTDZ restores the activity of the Ca2+−ATPase enzyme, maintaining its homeostasis in males exposed to PTX. In acute nociception, MTDZ modulates acetic acid−induced nociceptive responses through regulatory actions on the N−Methyl−D−Aspartate (NMDA)/nitric oxide (NO)/cyclic guanosine monophosphate (cGMP) pathway, the V subfamily of transient receptor potential cation channel limb 1 (TRPV1), the 5HT1A/1B receptors, as well as the µ and κ opioid receptors (right side of image).
